CNT signaling in Mtb
Cyclic nucleotide signaling in Mycobacterium tuberculosis: an expanding repertoire. Richard M Johnson, et al. Pathog Dis. 2018 Jul;76(5):fty048. PMC6693379, F3

Model for cNT signaling in Mtb. Mtb produces the cNT second messengers cAMP, c-di-AMP and c-di-GMP to control key bacterial processes. Despite differences between the specific molecular players, all three signaling pathways involve nucleotide cyclases (pale blue), PDEs (red) and protein effectors (blue). Additionally, all three cNTs play important roles in interspecies signaling between Mtb and mammalian innate immune cells. More work is required to determine the specific signaling outcomes for each cNT pathway, and to identify the exact roles played by cNTs during different stages of Mtb infection.
